demethylmenaquinol-6 biosynthesis I

Organisms with evidence: not recorded in this copy
Source: MetaCyc

Reactions in order:
1. H+ + all-trans-hexaprenyl diphosphate + 1,4-dihydroxy-2-naphthoate => demethylmenaquinol-6 + diphosphate + CO2 (EC 2.5.1.74; RXN-9217)
   no enzyme is linked to this step in the database

Identifier: PWY-5853
Synonyms: DMK-6 biosynthesis; demethylmenaquinone-6 biosynthesis
Pathway class: Demethylmenaquinol-6 Biosynthesis
Part of: superpathway of menaquinol-6 biosynthesis
Linked pathways: 1,4-dihydroxy-2-naphthoate -> 2-carboxy-1,4-naphthoquinol biosynthesis; all-trans-hexaprenyl diphosphate -> hexaprenyl diphosphate biosynthesis; demethylmenaquinol-6 -> menaquinol-6 biosynthesis
Expected taxonomic range: Bacteria
